# ybfHG

Organism: Escherichia coli K-12 MG1655
Source: RegulonDB 14.5
Location: 715947-716597, reverse strand
Promoter sequences: the transcription start is the capital letter

Genes in order:
1. ybfG (b0691): PF10964 domain-containing protein YbfG

Transcription units:
- ybfG, from promoter ybfHp (sigma24), start -44 from ybfG, sequence ataaagtcattttttattcaaatataaggaacttaatatttaaaaaatgttccatacaatTcctcatcataaatgacaccg. Weak evidence, PMID 16336047.
